PMID:19615386mouseLN
GO-CAM causal activity model. Organism: Mus musculus.
Gene products: Xpc

Activities in causal order:
1. activity of Xpc [mutant phenotype: PMID 19615386]
   is causally upstream of or within step 2 (nucleotide-excision repair) [mutant phenotype: PMID 19615386]
2. nucleotide-excision repair
   occurs in: liver [PMID 19615386]
3. activity of Xpc [mutant phenotype: PMID 19615386]
   is causally upstream of or within step 4 (nucleotide-excision repair) [mutant phenotype: PMID 19615386]
4. nucleotide-excision repair
   occurs in: heart [PMID 19615386]
5. activity of Xpc [mutant phenotype: PMID 19615386]
   is causally upstream of or within step 6 (nucleotide-excision repair) [mutant phenotype: PMID 19615386]
6. nucleotide-excision repair
   occurs in: lung [PMID 19615386]
7. activity of Xpc [mutant phenotype: PMID 19615386]
   is causally upstream of or within step 8 (nucleotide-excision repair) [mutant phenotype: PMID 19615386]
8. nucleotide-excision repair
   occurs in: spleen [PMID 19615386]